Automatic matches of the figure's words to Homo sapiens gene names (unchecked): IKBKB, CHUK, IKBKG

Caption: NF-κB signaling pathway, inflammation, and carcinogenesis induced ROS. Excessive reactive oxygen species (ROS) derived from mitochondrial membrane, xenobiotics, and enzyme reactions activate IKK. Activated IKK phosphorylates IκB and leads to ubiquitination and proteasome degradation of IκB, releasing NF-κB proteins, such as p50 and p65. The free p50 and p65 translocate into nuclei and drive target gene expression, such as inflammatory cytokines, leading to inflammatory lesions and carcinogenesis.
Paper: Oxidative Stress and Carbonyl Lesions in Ulcerative Colitis and Associated Colorectal Cancer. Zhiqi Wang, et al. Oxid Med Cell Longev. 2016;2016:9875298. PMC4707327, F2
Pathway figure: NFKB signaling pathway, inflammation, and carcinogenesis induced ROS
